Pathway figure: PI3K-AKT-mTOR and RAS/MAPK pathway crosstalk can contribute to mTORC1 and AKT inhibitor resistance
Paper: The PI3K-AKT-mTOR Pathway and Prostate Cancer: At the Crossroads of AR, MAPK, and WNT Signaling. Boris Y. Shorning, et al. Int J Mol Sci. 2020 Jun;21(12):4507. PMC7350257, F2
Possible Homo sapiens genes, matched automatically to the figure's text: IRS1, MDM2, BAD, GSK3B, ULK1, SGK1, ERBB2

Caption: PI3K-AKT-mTOR and RAS/MAPK pathway crosstalk can contribute to mTORC1 and AKT inhibitor resistance. Model schematics illustrating reported mechanisms of therapeutic resistance to (A) mTORC1 inhibition and (B) AKT inhibition. mTORC1 and AKT blockade potentiates a series of feedback/feedforward loops between the PI3K-AKT-mTOR and RAS/MAPK signaling pathways, leading to augmented RAS/MAPK signaling and incomplete suppression of the PI3K-AKT-mTOR cascade that can promote drug-resistant tumor growth. AKTi, AKT inhibitor; mTORC1i, mTORC1 inhibitor.
